Relations of Homo sapiens NDFIP2 in Comparative Toxicogenomics Database, through Pathway Commons
Gene-to-gene relations here were derived automatically, often by joining two papers through a shared chemical. They need not mean that one gene acts on the other.

NDFIP2 has its expression controlled by NOG [PMID 27188386].
NDFIP2 is affected by 17beta-hydroxy-5alpha-androstan-3-one [PMID 29581250]; 2,3,7,8-tetrachlorodibenzodioxine [PMID 21570461, 22298810]; 2-methylcholine [PMID 21179406]; 5-aza-2'-deoxycytidine [PMID 23300844]; all-trans-retinoic acid [PMID 21934132]; benzo[a]pyrene diol epoxide I [PMID 20382639]; bisphenol A [PMID 29275510]; cadmium atom [PMID 35301059]; cisplatin [PMID 23300844, 27594783]; clorgyline [PMID 19691856]; diuron [PMID 35967413]; dorsomorphin [PMID 27188386]; doxorubicin [PMID 29803840]; mercury dibromide [PMID 26272509, 27188386]; methylmercury chloride [PMID 28001369]; paracetamol [PMID 25704631, 33387578]; phenylmercury acetate [PMID 26272509, 27188386]; quercetin [PMID 21632981]; sodium arsenite [PMID 16507463]; temozolomide [PMID 31758290]; thapsigargin [PMID 29453283]; trichostatin A [PMID 24935251, 28542535]; urethane [PMID 28818685]; valproic acid [PMID 23179753, 24935251, 25979313, 28001369, 29154799].